# armadillo repeat-containing protein 6
KEGG ortholog K24166
Symbol: ARMC6

Functional classification:
KEGG Orthology (KO) > Brite Hierarchies > Protein families: signaling and cellular processes > Domain-containing proteins not elsewhere classified
Domain-containing proteins not elsewhere classified > Other domain-containing proteins > Armadillo repeat domain-containing proteins

Genes in model organisms:
Homo sapiens (human): ARMC6
Mus musculus (house mouse): Armc6
Drosophila melanogaster (fruit fly): CG5721
Arabidopsis thaliana (thale cress): AT4G33945
Rattus norvegicus (rat): Armc6
Danio rerio (zebrafish): armc6
Oryza sativa japonica (Japanese rice): 4330807

References:
Sampson ND and Hewitt JE. SF4 and SFRS14, two related putative splicing factors on human chromosome 19p13.11. Gene 305:91-100 (2003) PMID:12594045
